Pathway: lipoprotein biosynthesis (diacylglyceryl transfer)
Organism: Shouchella clausii (strain KSM-K16) (Alkalihalobacillus clausii)

Class: Protein modification

Member: Phosphatidylglycerol--prolipoprotein diacylglyceryl transferase, gene lgt (ABC3054), UniProt Q5WDH2, EC 2.5.1.145
  L-cysteinyl-[prolipoprotein] + a 1,2-diacyl-sn-glycero-3-phospho-(1'-sn-glycerol) = an S-1,2-diacyl-sn-glyceryl-L-cysteinyl-[prolipoprotein] + sn-glycerol 1-phosphate + H(+) [RHEA:56712]
  Location: Cell membrane; Multi-pass membrane protein
  Evidence for the pathway: by sequence model
